New concept of signaling pathway of Glucagon‐like peptide‐1 (GLP‐1)
Are both protein kinase A‐ and protein kinase C‐dependent pathways involved in glucagon‐like peptide‐1 action on pancreatic insulin secretion?. Makoto Shigeto, et al. J Diabetes Investig. 2014 Jul;5(4):347-348. PMC4210072, F1

New concept of signaling pathway of Glucagon‐like peptide‐1 (GLP‐1). Nanomolar GLP‐1 bind to GLP‐1 receptor,and then activate the cyclic adenosine monophosphate–protein kinase A (PKA) pathway and exchange protein directly activated by cyclic adenosine monophosphate 2 (Epac 2), which requires elevation of cyclic adenosine monophosphate (classical pathway). Picomolar GLP‐1 activates protein kinase C (PKC) through the same GLP‐1 receptor (high affinity site) and opens the L‐type calcium channel (novel pathway; blue). AC, adenylate cyclase; PLC, phospholipase C.
